Caption: Proposed mechanism showing COX-2+ TAMs-mediated cell metastasis in breast cancer.
Paper: Cyclooxygenase-2 in tumor-associated macrophages promotes metastatic potential of breast cancer cells through Akt pathway. Lu Gan, et al. Int J Biol Sci. 2016;12(12):1533-1543. PMC5166494, F6
Pathway figure: Proposed mechanism showing COX-2+ TAMs-mediated cell metastasis in breast cancer
